histidine degradation III

Organism: Homo sapiens
Source: HumanCyc (Pathway Commons 12) PWY-5030

Sera and Yada were the first to show that his is converted to urocanate in mammalian livers. Following a period of controversy, it was shown that the histidase-catalyzed reaction is part of the major pathway for his degradation in mammals (PMID 13061415). The pathway is similar to the one found in some bacteria ((hisdeg-pwy), but differs in the fate of the intermediate N-formimino-L-glutamate. Early observations of increased urinary excretion of N-formimino-L-glutamate in rats defficient in tetrahydrofolate suggested that the later had a role in N-formimino-L-glutamate metabolism (PMID 13563480). It was subsequently shown that N-formimino-L-glutamate was a very effective formylating agent in the enzymatic synthesis of formyl-folate in liver preparations (PMID 13475326), and a liver enzymatic system has been described as catalyzing the following reaction: N-formimino-L-glutamate + tetrahydrofolate = glt + 10-formyl-tetrahydrofolate + ammonia (PMID 13475327). A few years later Tabor and Wyngarden published that this "reaction" was actually the sum of three separate reactions, carried out by the enzymes glutamate formimidoyltransferase, formimidoyltetrahydrofolate cyclodeaminase, and methenyltetrahydrofolate cyclohydrolase (PMID 13672973). Yet in 1976 it was discovered that in Eukaryotes the first two reactions are actually catalyzed by a single bifunctional enzyme, cplx-6933 (FTCD), that has both a formiminotransferase (FT) and a cyclodeaminase (CD) domains (PMID 999878). Each of these domains has sequence similarity to the corresponding eubacterial genes encoding the corresponding mono-functional enzyme (PMID 10773664). The FT activity transfers the formimino group from N-formimino-L-glutamate to the N5 position of tetrahydrofolate (THF) producing 5-formiminotetrahydrofolate and glt. 5-formiminotetrahydrofolate is then channeled to the deaminase catalytic site, where it undergoes cyclization to produce 5,10-methenyltetrahydrofolate and ammonia. 5,10-methenyltetrahydrofolate is an important precursor for coenzymes such as 5-formyl-tetrahydrofolate and 10-formyl-tetrahydrofolate, and for the biosynthesis of several nucleotides and other molecules, including S-adenosyl-L-methionine and n-formylmethionine tRNA (PMID 15272307).
References, PMID: 13672973

Steps in order:

Reaction 1: L-histidine → ammonia + urocanate + H+
Inputs: his
Outputs: ammonia + urocanate + H+
Compartment: cytosol
Enzyme or catalyst: histidase | Histidine ammonia-lyase (HAL) (EC 4.3.1.3)
Where:
  histidase = complex of Histidine ammonia-lyase (HAL)
References, PMID: 8530107
Followed by: step 2

Reaction 2: urocanate + H2O → 4-imidazolone-5-propionate + H+
Inputs: urocanate + H2O
Outputs: 4-imidazolone-5-propionate + H+
Compartment: cytosol
Enzyme or catalyst: Probable urocanate hydratase (UROC1) (EC 4.2.1.49)
Where:
  4-imidazolone-5-propionate = 3-(4-oxo-4,5-dihydro-1H-imidazol-5-yl)propanoic acid
Followed by: step 3

Reaction 3: 4-imidazolone-5-propionate + H2O + H+ → N-formimino-L-glutamate
Inputs: 4-imidazolone-5-propionate + H+ + H2O
Outputs: N-formimino-L-glutamate
Compartment: cytosol
Enzyme or catalyst: Probable imidazolonepropionase (AMDHD1) [cytoplasm] (EC 3.5.2.7)
Followed by: step 4

Reaction 4: N-formimino-L-glutamate + tetrahydrofolate → L-glutamate + 5-formiminotetrahydrofolate
Inputs: tetrahydrofolate + N-formimino-L-glutamate
Outputs: glt + 5-formiminotetrahydrofolate
Compartment: cytosol
Enzyme or catalyst: FTCD | FTCD [cytoplasm] (EC 2.1.2.5)
Where:
  FTCD (as a complex) = complex of 8 FTCD
References, PMID: 12815595
Followed by: step 5

Reaction 5: 5-formiminotetrahydrofolate + H+ → ammonia + 5,10-methenyltetrahydrofolate
Formiminotransferase cyclodeaminase; liver-specific autoantigen recognized by sera of autoimmune hepatitis patients. Summary: FTCD is a bifunctional enzyme that channels 1-carbon units from formiminoglutamate, a metabolite of the histidine degradation pathway, to the folate pool.[supplied by OMIM] (PMID 11125071)
Inputs: H+ + 5-formiminotetrahydrofolate
Outputs: ammonia + 5,10-methenyltetrahydrofolate
Compartment: cytosol
Enzyme or catalyst: FTCD [cytoplasm] | FTCD (EC 4.3.1.4)
References, PMID: 10773664, 10830953, 10029623, 12815595
Followed by: step 6

Reaction 6: 5,10-methenyltetrahydrofolate + H2O ↔ 10-formyl-tetrahydrofolate + H+
NAD-dependent methylene tetrahydrofolate dehydrogenase-cyclohydrolase; may provide formyltetrahydrofolate for formylmethionyl tRNA synthesis; involved in initiation of mitochondrial protein synthesis. Summary: This gene encodes a nuclear-encoded mitochondrial bifunctional enzyme with methylenetetrahydrofolate dehydrogenase and methenyltetrahydrofolate cyclohydrolase activities. The enzyme functions as a homodimer and is unique in its absolute requirement for magnesium and inorganic phosphate. Formation of the enzyme-magnesium complex allows binding of NAD. (PMID 11125071)
Inputs: H2O + 5,10-methenyltetrahydrofolate
Outputs: 10-formyl-tetrahydrofolate + H+
Compartment: cytosol
Enzyme or catalyst: methenyltetrahydrofolate cyclohydrolase [multifunctional] | bifunctional methylenetetrahydrofolate dehydrogenase/cyclohydrolase mitochondrial precursor (HS17032-MONOMER) | Methenyltetrahydrofolate cyclohydrolase (MTHFD2L) | bifunctional methylenetetrahydrofolate dehydrogenase/cyclohydrolase mitochondrial precursor (HS16727-MONOMER) | Formyltetrahydrofolate synthetase (MTHFD1) [mitochondrion] | Methenyltetrahydrofolate cyclohydrolase (MTHFD2) [mitochondrion] | bifunctional methylenetetrahydrofolate dehydrogenase/cyclohydrolase mitochondrial precursor (HS17649-MONOMER) | C1 tetrahydrofolate synthase cytoplasmic C1 THF synthase (HS17767-MONOMER) | C1 tetrahydrofolate synthase cytoplasmic C1 THF synthase (HS16595-MONOMER) (EC 3.5.4.9)
Where:
  methenyltetrahydrofolate cyclohydrolase [multifunctional] = complex of Formyltetrahydrofolate synthetase (MTHFD1)
References, PMID: 1881876, 2587219, 8218174

Members (12): AMDHD1, FTCD, HAL, HS16595-MONOMER, HS16727-MONOMER, HS17032-MONOMER, HS17649-MONOMER, HS17767-MONOMER, MTHFD1, MTHFD2, MTHFD2L, UROC1